MNXR197547: RXN0-5122.c

Reaction: ADP-L-glycero-beta-D-manno-heptose (MNXM1108522) + glucosyl-(heptosyl)2-Kdo2-lipid A-phosphate (MNXM1372557) = glucosyl-(heptosyl)3-Kdo2-lipid A-phosphate (MNXM1372561) + H(+) (MNXM1) + ADP (MNXM40333)
Mass and charge balanced.
Compounds:
- ADP-L-glycero-beta-D-manno-heptose (MNXM1108522; chebi:61506), C17H25N5O16P2, charge -2, SMILES NC1=C2N=CN([C@@H]3O[C@H](COP(=O)([O-])OP(=O)([O-])O[C@@H]4O[C@H]([C@@H](O)CO)[C@@H](O)[C@H](O)[C@@H]4O)[C@@H](O)[C@H]3O)C2=NC=N1
- glucosyl-(heptosyl)2-Kdo2-lipid A-phosphate (MNXM1372557; seedM:cpd26539), C130H229N2O59P3, charge -8, SMILES CCCCCCCCCCCCCC(=O)O[C@H](CCCCCCCCCCC)CC(=O)O[C@@H]1[C@@H](NC(=O)C[C@@H](CCCCCCCCCCC)OC(=O)CCCCCCCCCCC)[C@H](OC[C@H]2O[C@H](OP(=O)([O-])[O-])[C@H](NC(=O)C[C@H](O)CCCCCCCCCCC)[C@@H](OC(=O)C[C@H](O)CCCCCCCCCCC)[C@@H]2O)O[C@H](CO[C@]2(C(=O)[O-])C[C@@H](O[C@]3(C(=O)[O-])C[C@@H](O)[C@@H](O)[C@@H]([C@H](O)CO)O3)[C@@H](O[C@H]3O[C@H]([C@@H](O)CO)[C@@H](OP(=O)([O-])[O-])[C@H](O[C@@H]4O[C@H]([C@H](O)CO)[C@@H](O)[C@H](O[C@H]5O[C@H](CO)[C@@H](O)[C@H](O)[C@H]5O)[C@@H]4O)[C@@H]3O)[C@@H]([C@H](O)CO)O2)[C@H]1OP(=O)([O-])[O-]
- glucosyl-(heptosyl)3-Kdo2-lipid A-phosphate (MNXM1372561; seedM:cpd26540), C137H241N2O65P3, charge -8, SMILES CCCCCCCCCCCCCC(=O)O[C@H](CCCCCCCCCCC)CC(=O)O[C@@H]1[C@@H](NC(=O)C[C@@H](CCCCCCCCCCC)OC(=O)CCCCCCCCCCC)[C@H](OC[C@H]2O[C@H](OP(=O)([O-])[O-])[C@H](NC(=O)C[C@H](O)CCCCCCCCCCC)[C@@H](OC(=O)C[C@H](O)CCCCCCCCCCC)[C@@H]2O)O[C@H](CO[C@]2(C(=O)[O-])C[C@@H](O[C@]3(C(=O)[O-])C[C@@H](O)[C@@H](O)[C@@H]([C@H](O)CO)O3)[C@@H](O[C@H]3O[C@H]([C@@H](O)CO)[C@@H](OP(=O)([O-])[O-])[C@H](O[C@@H]4O[C@H]([C@H](O)CO[C@H]5O[C@H]([C@@H](O)CO)[C@@H](O)[C@H](O)[C@@H]5O)[C@@H](O)[C@H](O[C@H]5O[C@H](CO)[C@@H](O)[C@H](O)[C@H]5O)[C@@H]4O)[C@@H]3O)[C@@H]([C@H](O)CO)O2)[C@H]1OP(=O)([O-])[O-]
- H(+) (MNXM1; mnx:PROTON), H, charge 1, SMILES [H+]
- ADP (MNXM40333; chebi:456216), C10H12N5O10P2, charge -3, SMILES NC1=NC=NC2=C1N=CN2[C@@H]1O[C@H](COP(=O)([O-])OP(=O)([O-])[O-])[C@@H](O)[C@H]1O
EC numbers: 2.4.-.-

The same reaction in each source database:
- ModelSEED rxn26108 (RXN0-5122.c): ADP-L-glycero-D-manno-heptose + glucosyl-(heptosyl)2-Kdo2-lipid A-phosphate = ADP + glucosyl-(heptosyl)3-Kdo2-lipid A-phosphate
- ModelSEED rxn26109 (RXN0-5122.p): ADP-L-glycero-D-manno-heptose + glucosyl-(heptosyl)2-Kdo2-lipid A-phosphate = ADP + glucosyl-(heptosyl)3-Kdo2-lipid A-phosphate
